A compound

Properties
- Formula: C16H29O7P
- Exact mass: 364.1651
- Mol weight: 364.371

Reactions
- (10S)-Juvenile hormone III diol + ATP <=> this compound + ADP (R08154)

Pathways
- Insect hormone biosynthesis (map00981)

Name of this compound: (10S)-Juvenile hormone III diol phosphate
KEGG compound C16507

Cross-references
- PubChem: 47205803
- ChEBI: 80539
- NIKKAJI: J2.802.902K
